Thioredoxin Pathway (SMP0002094, PW002082)

Organism: Escherichia coli
Category: Metabolite Pathway / Metabolic

Summary
Thioredoxins are a class of proteins that are used in redox reactions, and are found in all living organisms. In humans, they respond to reactive oxygen species, while in plants they are important for growth, photosynthesis, flowering and seed formation. In E. coli, thioredoxins catalyze a number of redox reactions, and are important in stress response, as well as other functions. In this pathway, oxidized thioredoxin is reduced by thioredoxin reductase, in order to form reduced thioredoxin. This reaction also uses NADPH as a cofactor. Reduced thioredoxin then, as part of a redox reaction, acts as the oxidizing agent and converts an oxidized electron acceptor into a reduced electron acceptor. This then produces oxidized thioredoxin, which can be further reduced and reused in other redox reactions.

Proteins
Thioredoxin reductase (trxB, P0A9P4)

Metabolites
Hydrogen Ion; NADP; NADPH; oxidized electron acceptor; oxidized thioredoxin; reduced electron acceptor; reduced thioredoxin

Reactions and transport
1. oxidized thioredoxin + Hydrogen Ion + NADPH => reduced thioredoxin + NADP; enzyme: thioredoxin reductase (trxB); EC 1.8.1.9
2. reduced thioredoxin + oxidized electron acceptor => oxidized thioredoxin + reduced electron acceptor; spontaneous

References
PMID 9724776, PMID 12549977, PMID 3288628, PMID 8905232, PMID 9278503